S-adenosyl-L-methionine biosynthesis in Pyrococcus abyssi (strain GE5 / Orsay)

Class: Amino-acid biosynthesis

Sub-pathway: S-adenosyl-L-methionine from L-methionine
Step 1 of 1: S-adenosylmethionine synthase, gene mat (PYRAB03800), UniProt Q9V1P7, EC 2.5.1.6
  L-methionine + ATP + H2O = S-adenosyl-L-methionine + phosphate + diphosphate [RHEA:21080]
  Cofactors: Mg(2+)
  Function: Catalyzes the formation of S-adenosylmethionine from methionine and ATP.
